# cynTSX

Organism: Escherichia coli K-12 MG1655
Source: RegulonDB 14.5
Location: 358799-361146, forward strand
Promoter sequences: the transcription start is the capital letter

Genes in order:
1. cynT (b0339): carbonic anhydrase 1
2. cynS (b0340): cyanase
3. cynX (b0341): cyanate transporter

Transcription units:
- cynT, cynS, from promoter cynTp (sigma70), start -26 from cynT, sequence atggaactcatcataaatgagacttttaccttatgacaatcggcgagtagtctgcctctcAttccagagacagacagaggt; activated by CynR-cyanate; ends at a mapped terminator. Strong evidence, PMID 3049588.
- cynT, cynS, cynX, from promoter cynTp (sigma70), start -26 from cynT, sequence atggaactcatcataaatgagacttttaccttatgacaatcggcgagtagtctgcctctcAttccagagacagacagaggt; activated by CynR-cyanate; ends at a mapped terminator. Strong evidence, PMID 3049588, 2094285, 7961413.
